Ryr1
Organism: Mus musculus
Protein name: Ryanodine receptor 1

Ligands in cell-cell communication lists:
- S100a1 (Protein S100-A1): listed by CellTalkDB, LIANA mouse consensus; PMID 30101473
- Adenosine triphosphate: listed by MEBOCOST; metabolite receptor
- Apoa1 (Apolipoprotein A-I): listed by NicheNet v1; predicted
- Calcium: listed by MEBOCOST; metabolite receptor
- Gsto1 (Glutathione S-transferase omega-1): listed by LIANA mouse consensus
- Ptn (Pleiotrophin): listed by NicheNet v1; predicted
- Ttr (Transthyretin): listed by Yuzwa 2016